# CYB5R3 protein (gene CYB5R3, UniProt A6H7G0, BMDBP02124)

Organism: Bos taurus
Type: enzyme
EC: 1.6.2.2
General function: Coenzyme transport and metabolism

## Associated metabolites
NAD; FAD